Azomycin (cpd10230) in ModelSEED biochemistry

formula C3H3N3O2, charge 0, mass 113.0; SMILES O=[N+]([O-])c1ncc[nH]1; InChIKey YZEUHQHUFTYLPH-UHFFFAOYSA-N

Synonyms: 2-Nitroimidazole; 2-nitro-1H-imidazole; 2-nitroimidazole; Amicin; nitroimidazole

KEGG C14531; MetaCyc CPD-14545; ChEBI 67135

Formed in:
- Azomycin [inside] <=> Azomycin [outside] (rxn41245)
Consumed in:
- H2O + Azomycin <=> Nitrite + Imidazol-2-one (rxn40027, EC 3.5.99.9)